FDPS (Homo sapiens): relations recorded in PANTHER
These relations were computed from reaction records, so a cited paper may support only one of the underlying steps.

FDPS catalyses a step that follows the step catalysed by GGPS1 [PMID 7295734, 9741684, 10026212, 16684881, 16698791, 33246356]; MVD [PMID 7295734, 8188698, 8626466, 9741684, 10026212, 16684881 and 2 more]; PDSS1.
FDPS catalyses a step that precedes the step catalysed by FDFT1 [PMID 7295734, 7864626, 9741684, 10026212, 10896663, 16684881].